EC 4.2.1.48: D-glutamate cyclase (BRENDA)
Reaction: D-glutamate = 5-oxo-D-proline + H2O
Class: Lyases > Carbon-oxygen lyases > Hydro-lyases
Synonyms: cyclase, D-glutamate

Protein in Mus musculus: studied in [Xu 1985, Unkeless 1971, Meister 1974, Meister 1963, Orlowski 1971]; Dglucy (Q8BH86) [Katane 2018, Ariyoshi 2017]
Natural substrates and products in Mus musculus: D-glutamate -> ? (pathway for the elimination of D-glutamate) [Xu 1985]; D-glutamate <=> 5-oxo-D-proline + H2O (the metalloenzyme that degrades D-glutamate in the mitochondrial matrix in mammalian cells) [Katane 2018]; D-glutamate -> 5-oxo-D-proline + H2O [Ariyoshi 2017]
Substrates and products in Mus musculus: D-glutamate -> 5-oxo-D-proline + H2O [Xu 1985, Unkeless 1971, Meister 1974, Meister 1963, Orlowski 1971]; cis-3-fluoro-2-pyrrolidone-5-carboxylate + H2O -> gamma-fluoroglutamate [Unkeless 1971]; erythro-gamma-fluoroglutamate -> 3-fluoro-2-pyrrolidone-5-carboxylate + H2O [Unkeless 1971]; threo-gamma-fluoroglutamate -> 3-fluoro-2-pyrrolidone-5-carboxylate + H2O [Unkeless 1971]; trans-3-fluoro-2-pyrrolidone-5-carboxylate + H2O -> gamma-fluoroglutamate [Unkeless 1971]; trans-D-3-fluoro-2-pyrrolidone-5-carboxylate + H2O -> gamma-fluoroglutamate [Unkeless 1971]; D,L-allo-alpha-aminotricaballylate -> ? [Meister 1963, Orlowski 1971]; D,L-alpha-aminotricaballylyate -> ? [Meister 1963, Orlowski 1971]; D,L-alpha-methlylglutamate -> ? [Meister 1963, Orlowski 1971]; D,L-beta-hydroxyglutamate -> ? [Meister 1963, Orlowski 1971]; D,L-beta-methylglutamate -> ? [Meister 1963, Orlowski 1971]; D,L-gamma-hydroxyglutamate -> ? [Meister 1963, Orlowski 1971]; D,L-gamma-methylglutamate -> ? [Meister 1963, Orlowski 1971]; D,L-glutamate -> ? [Meister 1963, Orlowski 1971]; D-alpha-methylglutamate -> ? [Meister 1963, Orlowski 1971]; D-gamma-methylglutamate -> ? [Meister 1963, Orlowski 1971]; 5-oxo-D-proline + H2O <=> D-glutamate [Katane 2018]; D-glutamate <=> 5-oxo-D-proline + H2O [Katane 2018]
Metals and ions in Mus musculus: Mg2+ (optimal activity with 3.3 mM) [Meister 1974, Meister 1963]; Mn2+ (optimal activity with 3.3 mM) [Meister 1974, Meister 1963]; CaCl2 (no significant activity with 5-oxo-D-proline, stimulates activity with D-glutamate) [Katane 2018]; CuCl2 (no significant activity with 5-oxo-D-proline, stimulates activity with D-glutamate) [Katane 2018]; MgCl2 (no significant activity with 5-oxo-D-proline, stimulates activity with D-glutamate) [Katane 2018]; Mn2+ (completely abolishes activity with 5-oxo-D-proline, stimulates activity with D-glutamate) [Katane 2018]; ZnCl2 (no significant activity with 5-oxo-D-proline, stimulates activity with D-glutamate) [Katane 2018]
Inhibitors (-) in Mus musculus: EDTA [Meister 1974, Katane 2018]; ADP (significantly decreases activity with 5-oxo-D-proline and activity with D-glutamate) [Katane 2018]; ATP (significantly decreases activity with 5-oxo-D-proline and activity with D-glutamate) [Katane 2018]; FAD [Katane 2018]; FMN [Katane 2018]; Mn2+ (completely abolishes activity with 5-oxo-D-proline, stimulates activity with D-glutamate) [Katane 2018]
KM in Mus musculus: 90 mM for 5-oxo-D-proline [Unkeless 1971]; 200 mM for D-glutamate [Unkeless 1971]; 200 mM for cis-D-3-fluoro-2-pyrrolidone-5-carboxylate [Unkeless 1971]; 1500 mM for trans-D-3-fluoro-2-pyrrolidone-5-carboxylate [Unkeless 1971]; 150 mM for D-glutamate [Meister 1963]; 31.9 mM for D-glutamate (pH 8.0, 37°C) [Katane 2018]
kcat in Mus musculus: 7.67 s-1 for 5-oxo-D-proline (pH 8.0, 37°C) [Katane 2018]; 35.6 s-1 for D-glutamate (pH 8.0, 37°C) [Katane 2018]
kcat/KM in Mus musculus: 1121 mM-1 s-1 for D-glutamate (pH 8.0, 37°C) [Katane 2018]
Specific activity in Mus musculus: 580 µmol/min/mg [Unkeless 1971]
Function in Mus musculus: metabolism (disrupts D-glutamate and/or 5-oxo-D-proline levels, contributing to the onset and/or exacerbation of heart failure) [Katane 2018]; metabolism (the enzyme is involved in D-glutamate metabolism) [Ariyoshi 2017]
Expression in Mus musculus: down-regulated (decreased expression under conditions of heart failure) [Ariyoshi 2017]
Localisation in Mus musculus: mitochondrion (highly expressed in the mitochondrial matrix) [Katane 2018]; mitochondrion (matrix) [Ariyoshi 2017]
Source tissue in Mus musculus: kidney [Xu 1985, Meister 1974, Meister 1963, Orlowski 1971]; liver [Unkeless 1971, Meister 1974, Meister 1963, Orlowski 1971]; heart (highly expressed in the mitochondrial matrix in the heart) [Katane 2018]; heart [Ariyoshi 2017]
Subunits in Mus musculus: dimer (2 * 65874, calculated from sequence) [Katane 2018]
Molecular weight in Mus musculus: 146000 Da (non-denaturing PAGE) [Katane 2018]
pH optimum in Mus musculus: 7.8-8.3 [Meister 1974, Meister 1963]; 8 [Katane 2018]
pH range in Mus musculus: 6.5-9.4 [Meister 1974, Meister 1963]; 6-8 (small but significant increase in activity occurrs between pH 6.0 to 8.0) [Katane 2018]
Storage in Mus musculus: -196°C [Unkeless 1971]
Names used in Mus musculus: DGLUCY [Katane 2018]

Protein in Rattus norvegicus: studied in [Orlowski 1971]
Source tissue in Rattus norvegicus: brain [Orlowski 1971]; kidney [Orlowski 1971]; liver [Orlowski 1971]; pancreas [Orlowski 1971]; skeletal muscle [Orlowski 1971]; spleen [Orlowski 1971]; testis [Orlowski 1971]

Protein in Homo sapiens: studied in [Meister 1963, Orlowski 1971]
Source tissue in Homo sapiens: kidney [Meister 1963, Orlowski 1971]; liver [Meister 1963, Orlowski 1971]; urine [Meister 1963]

Protein in Cavia porcellus / Oryctolagus cuniculus: studied in [Orlowski 1971]
Source tissue in Cavia porcellus / Oryctolagus cuniculus: kidney (low activity) [Orlowski 1971]; liver (low activity) [Orlowski 1971]

References:
[Xu 1985] Xu, T.; Meister, A. Preparation of optically pure isotopically labeled L-glutamate (1985), Methods Enzymol., 113, 59-63.
[Unkeless 1971] Unkeless, J.C.; Goldman, P. Thermodynamic and kinetic aspects of the reaction of gamma-fluoroglutamate with D-glutamate cyclase (1971), J. Biol. Chem., 246, 2354-2359.
[Meister 1974] Meister, A. D-Glutamic acid cyclotransferase (mouse kidney, liver) (1974), Methods Enzymol., 17A, 860-863.
[Meister 1963] Meister, A.; Bukenberger, M.W.; Strassburger, M. The optically-specific enzymatic cyclization of D-glutamate (1963), Biochem. Z., 338, 217-229.
[Orlowski 1971] Orlowski, M.; Meister, A. Enzymology of pyrrolidone carboxylic acid (1971), The Enzymes, 3rd Ed. (Boyer, P. D. , ed. ), 4, 123-151.
[Katane 2018] Katane, M.; Ariyoshi, M.; Tateishi, S.; Koiwai, S.; Takaku, K.; Nagai, K.; Nakayama, K.; Saitoh, Y.; Miyamoto, T.; Sekine, M.; Mita, M.; Hamase, K.; Matoba, S.; Homma, H. Structural and enzymatic properties of mammalian D-glutamate cyclase (2018), Arch. Biochem. Biophys., 654, 10-18 .
[Ariyoshi 2017] Ariyoshi, M.; Katane, M.; Hamase, K.; Miyoshi, Y.; Nakane, M.; Hoshino, A.; Okawa, Y.; Mita, Y.; Kaimoto, S.; Uchihashi, M.; Fukai, K.; Ono, K.; Tateishi, S.; Hato, D.; Yamanaka, R.; Honda, S.; Fushimura, Y.; Iwai-Kanai, E.; Ishihara, N.; Mita, M.; Homma, D-Glutamate is metabolized in the heart mitochondria (2017), Sci. Rep., 7, 43911 .